rifsaliniketal (cpd46950) in ModelSEED biochemistry

formula C34H42NO11, charge -1, mass 640.706; SMILES C/C(=C/C=C/[C@H](C)[C@H](O)[C@@H](C)[C@@H](O)[C@@H](C)[C@@H]1O[C@@]2(C)CC[C@H](O2)[C@H]1C)C(=O)NC1=CC(=O)c2c(C(=O)[O-])c(O)c(C)c(O)c2C1=O; InChIKey KSQQXAPHRYWPPL-DMAGIEAQSA-M

Synonyms: 5-carboxysalinisporamycin A

MetaCyc CPD-21938

Formed in:
- 4 O2 + 8 H+ + 34alpha-deoxy-rifamycin W + 8 Reduced-ferredoxins <=> 5 H2O + CO2 + 8 Oxidized-ferredoxins + rifsaliniketal (rxn57662)
Consumed in:
- H+ + rifsaliniketal => CO2 + salinisporamycin A (rxn60383)